# cotSA to ytxO operon

Organism: Bacillus subtilis 168
Source: SubtiWiki

Genes in order:
1. cotSA (BSU_30910): spore coat protein
2. cotS (BSU_30900): spore coat protein
3. ytxO (BSU_30890): outer spore coat protein

Activated by: gerE
Sigma factor: sigK
